Reaction: 1,2-Diacyl-sn-glycerol(20:5(5Z,8Z,11Z,14Z,17Z)/16:4(6Z,9Z,12Z,15Z)) (MNXM1091567) + Digalactosyl-diacylglycerol(18:1(9Z)/16:3(6Z,9Z,12Z)) (MNXM1092842) = 1,2-Diacyl-3-O-galactosyl-sn-glycerol(18:1(9Z)/16:3(6Z,9Z,12Z)) (MNXM1093375) + 1,2-Diacyl-3-O-galactosyl-sn-glycerol(20:5(5Z,8Z,11Z,14Z,17Z)/16:4(6Z,9Z,12Z,15Z)) (MNXM1093381)
Not balanced or not checked.
Compounds:
- 1,2-Diacyl-sn-glycerol(20:5(5Z,8Z,11Z,14Z,17Z)/16:4(6Z,9Z,12Z,15Z)) (MNXM1091567; biggM:12dgr205n3164n1)
- Digalactosyl-diacylglycerol(18:1(9Z)/16:3(6Z,9Z,12Z)) (MNXM1092842; biggM:dgdg1819Z163n4)
- 1,2-Diacyl-3-O-galactosyl-sn-glycerol(18:1(9Z)/16:3(6Z,9Z,12Z)) (MNXM1093375; biggM:mgdg1819Z163n4)
- 1,2-Diacyl-3-O-galactosyl-sn-glycerol(20:5(5Z,8Z,11Z,14Z,17Z)/16:4(6Z,9Z,12Z,15Z)) (MNXM1093381; biggM:mgdg205n3164n1)

The same reaction in each source database:
- BiGG: Digalactosyl-diacylglycerol(18:1(9Z)/16:3(6Z,9Z,12Z)) + 1,2-Diacyl-sn-glycerol(20:5(5Z,8Z,11Z,14Z,17Z)/16:4(6Z,9Z,12Z,15Z)) = 1,2-Diacyl-3-O-galactosyl-sn-glycerol(18:1(9Z)/16:3(6Z,9Z,12Z)) + 1,2-Diacyl-3-O-galactosyl-sn-glycerol(20:5(5Z,8Z,11Z,14Z,17Z)/16:4(6Z,9Z,12Z,15Z))

Names: Galactolipid galactosyltransferase(18:1(9Z)/16:3(6Z,9Z,12Z))

Source identifiers: BiGG GGGT_OLE_HDTE_17_h
MetaNetX MNXR157724
